RHEA:70567: N(6)-tetradecanoyl-L-lysyl-[protein] + NAD(+) + H2O = 2''-O-tetradecanoyl-ADP-D-ribose + nicotinamide + L-lysyl-[protein]

Left side:
- N(6)-tetradecanoyl-L-lysyl-[protein]: GENERIC:15437; reactive part N(6)-tetradecanoyl-L-lysine residue (CHEBI:141129)
- NAD(+) [NAD(1−)]: CHEBI:57540; formula C21H26N7O14P2, charge -1; SMILES NC(=O)c1ccc[n+]([C@@H]2O[C@H](COP(=O)([O-])OP(=O)([O-])OC[C@H]3O[C@@H](n4cnc5c(N)ncnc54)[C@H](O)[C@@H]3O)[C@@H](O)[C@H]2O)c1
- H2O [water]: CHEBI:15377; formula H2O, charge 0; SMILES O
Right side:
- 2''-O-tetradecanoyl-ADP-D-ribose [2''-O-tetradecanoyl-ADP-D-ribose(2−)]: CHEBI:189674; formula C29H47N5O15P2, charge -2; SMILES CCCCCCCCCCCCCC(=O)O[C@H]1C(O)O[C@H](COP(=O)([O-])OP(=O)([O-])OC[C@H]2O[C@@H](n3cnc4c(N)ncnc43)[C@H](O)[C@@H]2O)[C@H]1O
- nicotinamide: CHEBI:17154; formula C6H6N2O, charge 0; SMILES NC(=O)c1cccnc1
- L-lysyl-[protein]: GENERIC:9752; reactive part L-lysine residue (CHEBI:29969)
Reaction SMILES (left to right): *N[C@@H](CCCCNC(=O)CCCCCCCCCCCCC)C(*)=O.NC(=O)C1=CC=C[N+]([C@@H]2O[C@H](COP(=O)([O-])OP(=O)([O-])OC[C@H]3O[C@@H](N4C=NC5=C4N=CN=C5N)[C@H](O)[C@@H]3O)[C@@H](O)[C@H]2O)=C1.[H]O[H]>>CCCCCCCCCCCCCC(=O)O[C@H]1C(O)O[C@H](COP(=O)([O-])OP(=O)([O-])OC[C@H]2O[C@@H](N3/C=N\C4=C(N)N=CN=C43)[C@H](O)[C@@H]2O)[C@H]1O.NC(=O)C1=CC=CN=C1.*N[C@@H](CCCC[NH3+])C(*)=O
Status: approved, chemically balanced.
Gene Ontology function: GO:0140773 NAD-dependent protein demyristoylase activity
Specific form of: N(6)-acyl-L-lysyl-[protein] + NAD(+) + H2O = 2''-O-acyl-ADP-D-ribose + nicotinamide + L-lysyl-[protein] (RHEA:54172)

Enzymes curated in Swiss-Prot (10 proteins, 7 organisms):
- Homo sapiens (Human): SIRT2, NAD-dependent protein deacetylase sirtuin-2 (Q8IXJ6; physiological direction left-to-right; experimental; PMID:25704306, PMID:32103017); SIRT6, NAD-dependent protein deacylase sirtuin-6 (Q8N6T7; physiological direction left-to-right; experimental; PMID:23552949, PMID:24052263, PMID:27322069, PMID:29555651)
- Castor canadensis (American beaver): SIRT6, NAD-dependent protein deacylase sirtuin-6 (A0A250YGJ5; physiological direction left-to-right; by similarity)
- Danio rerio (Zebrafish) (Brachydanio rerio): sirt2, NAD-dependent protein deacetylase sirtuin-2 (Q7ZVK3; physiological direction left-to-right; by similarity)
- Macaca fascicularis (Crab-eating macaque) (Cynomolgus monkey): SIRT6, NAD-dependent protein deacylase sirtuin-6 (A0A2K5TU92; physiological direction left-to-right; by similarity); SIRT2, NAD-dependent protein deacetylase sirtuin-2 (Q4R834; physiological direction left-to-right; by similarity)
- Mus musculus (Mouse): Sirt6, NAD-dependent protein deacylase sirtuin-6 (P59941; physiological direction left-to-right; by similarity); Sirt2, NAD-dependent protein deacetylase sirtuin-2 (Q8VDQ8; physiological direction left-to-right; by similarity)
- Pongo abelii (Sumatran orangutan) (Pongo pygmaeus abelii): SIRT2, NAD-dependent protein deacetylase sirtuin-2 (Q5RBF1; physiological direction left-to-right; by similarity)
- Rattus norvegicus (Rat): Sirt2, NAD-dependent protein deacetylase sirtuin-2 (Q5RJQ4; physiological direction left-to-right; by similarity)

Literature: PMID:23552949, PMID:24052263
